Eed: innate immunity interactions (part 2 of 2)
Curated in InnateDB. Organism: Mus musculus.

- Eed interacts with Noc3l (physical association). coimmunoprecipitation, stem cell, embryo, PMID 24457600; affinity chromatography technology, PMID 24457600
- Eed interacts with Nom1 (physical association). coimmunoprecipitation, stem cell, embryo, PMID 24457600; affinity chromatography technology, PMID 24457600
- Eed interacts with Nop2 (physical association). coimmunoprecipitation, stem cell, embryo, PMID 24457600; affinity chromatography technology, PMID 24457600
- Eed interacts with Nop56 (physical association). coimmunoprecipitation, stem cell, embryo, PMID 24457600; affinity chromatography technology, PMID 24457600
- Eed interacts with Nop58 (physical association). coimmunoprecipitation, stem cell, embryo, PMID 24457600; affinity chromatography technology, PMID 24457600
- Eed interacts with Npm1 (physical association). coimmunoprecipitation, stem cell, embryo, PMID 24457600; affinity chromatography technology, PMID 24457600
- Eed interacts with Npm3 (physical association). coimmunoprecipitation, stem cell, embryo, PMID 24457600; affinity chromatography technology, PMID 24457600
- Eed interacts with Nrk (physical association). coimmunoprecipitation, stem cell, embryo, PMID 24457600; affinity chromatography technology, PMID 24457600
- Eed interacts with Nudt16l1 (physical association). coimmunoprecipitation, stem cell, embryo, PMID 24457600; affinity chromatography technology, PMID 24457600
- Eed interacts with Nup160 (physical association). coimmunoprecipitation, stem cell, embryo, PMID 24457600; affinity chromatography technology, PMID 24457600
- Eed interacts with Ola1 (physical association). coimmunoprecipitation, stem cell, embryo, PMID 24457600; affinity chromatography technology, PMID 24457600
- Eed interacts with P4ha2 (physical association). coimmunoprecipitation, stem cell, embryo, PMID 24457600; affinity chromatography technology, PMID 24457600
- Eed interacts with Pabpc1 (physical association). coimmunoprecipitation, stem cell, embryo, PMID 24457600; affinity chromatography technology, PMID 24457600
- Eed interacts with Pabpn1 (physical association). coimmunoprecipitation, stem cell, embryo, PMID 24457600; affinity chromatography technology, PMID 24457600
- Eed interacts with Paics (physical association). coimmunoprecipitation, stem cell, embryo, PMID 24457600; affinity chromatography technology, PMID 24457600
- Eed interacts with Pcbp1 (physical association). coimmunoprecipitation, stem cell, embryo, PMID 24457600; affinity chromatography technology, PMID 24457600
- Eed interacts with Pcbp2 (physical association). coimmunoprecipitation, stem cell, embryo, PMID 24457600; affinity chromatography technology, PMID 24457600
- Eed interacts with Pdcd11 (physical association). coimmunoprecipitation, stem cell, embryo, PMID 24457600; affinity chromatography technology, PMID 24457600
- Eed interacts with Pdcd6ip (physical association). coimmunoprecipitation, stem cell, embryo, PMID 24457600; affinity chromatography technology, PMID 24457600
- Eed interacts with Pdia6 (physical association). coimmunoprecipitation, stem cell, embryo, PMID 24457600; affinity chromatography technology, PMID 24457600
- Eed interacts with Pds5a (physical association). coimmunoprecipitation, stem cell, embryo, PMID 24457600; affinity chromatography technology, PMID 24457600
- Eed interacts with Pdxdc1 (physical association). coimmunoprecipitation, stem cell, embryo, PMID 24457600; affinity chromatography technology, PMID 24457600
- Eed interacts with Pgam1 (physical association). coimmunoprecipitation, stem cell, embryo, PMID 24457600; affinity chromatography technology, PMID 24457600
- Eed interacts with Pgk1 (physical association). coimmunoprecipitation, stem cell, embryo, PMID 24457600; affinity chromatography technology, PMID 24457600
- Eed interacts with Phb2 (physical association). coimmunoprecipitation, stem cell, embryo, PMID 24457600; affinity chromatography technology, PMID 24457600
- Eed interacts with Phgdh (physical association). coimmunoprecipitation, stem cell, embryo, PMID 24457600; affinity chromatography technology, PMID 24457600
- Eed interacts with Picalm (physical association). coimmunoprecipitation, stem cell, embryo, PMID 24457600; affinity chromatography technology, PMID 24457600
- Eed interacts with Pkp4 (physical association). coimmunoprecipitation, stem cell, embryo, PMID 24457600; affinity chromatography technology, PMID 24457600
- Eed interacts with Plod1 (physical association). coimmunoprecipitation, stem cell, embryo, PMID 24457600; affinity chromatography technology, PMID 24457600
- Eed interacts with Pmvk (physical association). coimmunoprecipitation, stem cell, embryo, PMID 24457600; affinity chromatography technology, PMID 24457600
- Eed interacts with Pold1 (physical association). coimmunoprecipitation, stem cell, embryo, PMID 24457600; affinity chromatography technology, PMID 24457600
- Eed interacts with Ppp2r1a (physical association). coimmunoprecipitation, stem cell, embryo, PMID 24457600; affinity chromatography technology, PMID 24457600
- Eed interacts with Prdx1 (physical association). coimmunoprecipitation, stem cell, embryo, PMID 24457600; affinity chromatography technology, PMID 24457600
- Eed interacts with Prdx2 (physical association). coimmunoprecipitation, stem cell, embryo, PMID 24457600; affinity chromatography technology, PMID 24457600
- Eed interacts with Prpf8 (physical association). coimmunoprecipitation, stem cell, embryo, PMID 24457600; affinity chromatography technology, PMID 24457600
- Eed interacts with Prune (physical association). coimmunoprecipitation, stem cell, embryo, PMID 24457600; affinity chromatography technology, PMID 24457600
- Eed interacts with Psmc1 (physical association). coimmunoprecipitation, stem cell, embryo, PMID 24457600; affinity chromatography technology, PMID 24457600
- Eed interacts with Psmd1 (physical association). coimmunoprecipitation, stem cell, embryo, PMID 24457600; affinity chromatography technology, PMID 24457600
- Eed interacts with Psmd2 (physical association). coimmunoprecipitation, stem cell, embryo, PMID 24457600; affinity chromatography technology, PMID 24457600
- Eed interacts with Ptges3 (physical association). coimmunoprecipitation, stem cell, embryo, PMID 24457600; affinity chromatography technology, PMID 24457600
- Eed interacts with Pwp2 (physical association). coimmunoprecipitation, stem cell, embryo, PMID 24457600; affinity chromatography technology, PMID 24457600
- Eed interacts with Pxdn (physical association). coimmunoprecipitation, stem cell, embryo, PMID 24457600; affinity chromatography technology, PMID 24457600
- Eed interacts with Rab11b (physical association). coimmunoprecipitation, stem cell, embryo, PMID 24457600; affinity chromatography technology, PMID 24457600
- Eed interacts with Rab18 (physical association). coimmunoprecipitation, stem cell, embryo, PMID 24457600; affinity chromatography technology, PMID 24457600
- Eed interacts with Rab2a (physical association). coimmunoprecipitation, stem cell, embryo, PMID 24457600; affinity chromatography technology, PMID 24457600
- Eed interacts with Rab5a (physical association). coimmunoprecipitation, stem cell, embryo, PMID 24457600; affinity chromatography technology, PMID 24457600
- Eed interacts with Rab7 (physical association). coimmunoprecipitation, stem cell, embryo, PMID 24457600; affinity chromatography technology, PMID 24457600
- Eed interacts with Rac1 (physical association). coimmunoprecipitation, stem cell, embryo, PMID 24457600; affinity chromatography technology, PMID 24457600
- Eed interacts with Rad21 (physical association). coimmunoprecipitation, stem cell, embryo, PMID 24457600; affinity chromatography technology, PMID 24457600
- Eed interacts with Rangap1 (physical association). coimmunoprecipitation, stem cell, embryo, PMID 24457600; affinity chromatography technology, PMID 24457600
- Eed interacts with Rars (physical association). coimmunoprecipitation, stem cell, embryo, PMID 24457600; affinity chromatography technology, PMID 24457600
- Eed interacts with Rbm14 (physical association). coimmunoprecipitation, stem cell, embryo, PMID 24457600; affinity chromatography technology, PMID 24457600
- Eed interacts with Rbm19 (physical association). coimmunoprecipitation, stem cell, embryo, PMID 24457600; affinity chromatography technology, PMID 24457600
- Eed interacts with Rbm28 (physical association). coimmunoprecipitation, stem cell, embryo, PMID 24457600; affinity chromatography technology, PMID 24457600
- Eed interacts with Rbm39 (physical association). coimmunoprecipitation, stem cell, embryo, PMID 24457600; affinity chromatography technology, PMID 24457600
- Eed interacts with Rbm8a (physical association). coimmunoprecipitation, stem cell, embryo, PMID 24457600; affinity chromatography technology, PMID 24457600
- Eed interacts with Rbmxl1 (physical association). coimmunoprecipitation, stem cell, embryo, PMID 24457600; affinity chromatography technology, PMID 24457600
- Eed interacts with Rfc5 (physical association). coimmunoprecipitation, stem cell, embryo, PMID 24457600; affinity chromatography technology, PMID 24457600
- Eed interacts with Rheb (physical association). coimmunoprecipitation, stem cell, embryo, PMID 24457600; affinity chromatography technology, PMID 24457600
- Eed interacts with Rhoc (physical association). coimmunoprecipitation, stem cell, embryo, PMID 24457600; affinity chromatography technology, PMID 24457600
- Eed interacts with Rnf2 (physical association). coimmunoprecipitation, stem cell, embryo, PMID 24457600; affinity chromatography technology, PMID 24457600
- Eed interacts with Rpl10 (physical association). coimmunoprecipitation, stem cell, embryo, PMID 24457600; affinity chromatography technology, PMID 24457600
- Eed interacts with Rpl10a (physical association). coimmunoprecipitation, stem cell, embryo, PMID 24457600; affinity chromatography technology, PMID 24457600
- Eed interacts with Rpl11 (physical association). coimmunoprecipitation, stem cell, embryo, PMID 24457600; affinity chromatography technology, PMID 24457600
- Eed interacts with Rpl12 (physical association). coimmunoprecipitation, stem cell, embryo, PMID 24457600; affinity chromatography technology, PMID 24457600
- Eed interacts with Rpl13 (physical association). coimmunoprecipitation, stem cell, embryo, PMID 24457600; affinity chromatography technology, PMID 24457600
- Eed interacts with Rpl13a (physical association). coimmunoprecipitation, stem cell, embryo, PMID 24457600; affinity chromatography technology, PMID 24457600
- Eed interacts with Rpl14 (physical association). coimmunoprecipitation, stem cell, embryo, PMID 24457600; affinity chromatography technology, PMID 24457600
- Eed interacts with Rpl15 (physical association). coimmunoprecipitation, stem cell, embryo, PMID 24457600; affinity chromatography technology, PMID 24457600
- Eed interacts with Rpl17 (physical association). coimmunoprecipitation, stem cell, embryo, PMID 24457600; affinity chromatography technology, PMID 24457600
- Eed interacts with Rpl18 (physical association). coimmunoprecipitation, stem cell, embryo, PMID 24457600; affinity chromatography technology, PMID 24457600
- Eed interacts with Rpl18a (physical association). coimmunoprecipitation, stem cell, embryo, PMID 24457600; affinity chromatography technology, PMID 24457600
- Eed interacts with Rpl19 (physical association). coimmunoprecipitation, stem cell, embryo, PMID 24457600; affinity chromatography technology, PMID 24457600
- Eed interacts with Rpl23 (physical association). coimmunoprecipitation, stem cell, embryo, PMID 24457600; affinity chromatography technology, PMID 24457600
- Eed interacts with Rpl24 (physical association). coimmunoprecipitation, stem cell, embryo, PMID 24457600; affinity chromatography technology, PMID 24457600
- Eed interacts with Rpl26 (physical association). coimmunoprecipitation, stem cell, embryo, PMID 24457600; affinity chromatography technology, PMID 24457600
- Eed interacts with Rpl27 (physical association). coimmunoprecipitation, stem cell, embryo, PMID 24457600; affinity chromatography technology, PMID 24457600
- Eed interacts with Rpl28 (physical association). coimmunoprecipitation, stem cell, embryo, PMID 24457600; affinity chromatography technology, PMID 24457600
- Eed interacts with Rpl3 (physical association). coimmunoprecipitation, stem cell, embryo, PMID 24457600; affinity chromatography technology, PMID 24457600
- Eed interacts with Rpl30 (physical association). coimmunoprecipitation, stem cell, embryo, PMID 24457600; affinity chromatography technology, PMID 24457600
- Eed interacts with Rpl36 (physical association). coimmunoprecipitation, stem cell, embryo, PMID 24457600; affinity chromatography technology, PMID 24457600
- Eed interacts with Rpl37a (physical association). coimmunoprecipitation, stem cell, embryo, PMID 24457600; affinity chromatography technology, PMID 24457600
- Eed interacts with Rpl38 (physical association). coimmunoprecipitation, stem cell, embryo, PMID 24457600; affinity chromatography technology, PMID 24457600
- Eed interacts with Rpl4 (physical association). coimmunoprecipitation, stem cell, embryo, PMID 24457600; affinity chromatography technology, PMID 24457600
- Eed interacts with Rpl5 (physical association). coimmunoprecipitation, stem cell, embryo, PMID 24457600; affinity chromatography technology, PMID 24457600
- Eed interacts with Rpl6 (physical association). coimmunoprecipitation, stem cell, embryo, PMID 24457600; affinity chromatography technology, PMID 24457600
- Eed interacts with Rpl7 (physical association). coimmunoprecipitation, stem cell, embryo, PMID 24457600; affinity chromatography technology, PMID 24457600
- Eed interacts with Rpl7a (physical association). coimmunoprecipitation, stem cell, embryo, PMID 24457600; affinity chromatography technology, PMID 24457600
- Eed interacts with Rpl8 (physical association). coimmunoprecipitation, stem cell, embryo, PMID 24457600; affinity chromatography technology, PMID 24457600
- Eed interacts with Rpl9 (physical association). coimmunoprecipitation, stem cell, embryo, PMID 24457600; affinity chromatography technology, PMID 24457600
- Eed interacts with Rplp0 (physical association). coimmunoprecipitation, stem cell, embryo, PMID 24457600; affinity chromatography technology, PMID 24457600
- Eed interacts with Rplp2 (physical association). coimmunoprecipitation, stem cell, embryo, PMID 24457600; affinity chromatography technology, PMID 24457600
- Eed interacts with Rpn1 (physical association). coimmunoprecipitation, stem cell, embryo, PMID 24457600; affinity chromatography technology, PMID 24457600
- Eed interacts with Rpn2 (physical association). coimmunoprecipitation, stem cell, embryo, PMID 24457600; affinity chromatography technology, PMID 24457600
- Eed interacts with Rps11 (physical association). coimmunoprecipitation, stem cell, embryo, PMID 24457600; affinity chromatography technology, PMID 24457600
- Eed interacts with Rps15a (physical association). coimmunoprecipitation, stem cell, embryo, PMID 24457600; affinity chromatography technology, PMID 24457600
- Eed interacts with Rps16 (physical association). coimmunoprecipitation, stem cell, embryo, PMID 24457600; affinity chromatography technology, PMID 24457600
- Eed interacts with Rps18 (physical association). coimmunoprecipitation, stem cell, embryo, PMID 24457600; affinity chromatography technology, PMID 24457600
- Eed interacts with Rps2 (physical association). coimmunoprecipitation, stem cell, embryo, PMID 24457600; affinity chromatography technology, PMID 24457600
- Eed interacts with Rps20 (physical association). coimmunoprecipitation, stem cell, embryo, PMID 24457600; affinity chromatography technology, PMID 24457600
- Eed interacts with Rps23 (physical association). coimmunoprecipitation, stem cell, embryo, PMID 24457600; affinity chromatography technology, PMID 24457600
- Eed interacts with Rps24 (physical association). coimmunoprecipitation, stem cell, embryo, PMID 24457600; affinity chromatography technology, PMID 24457600
- Eed interacts with Rps27l (physical association). coimmunoprecipitation, stem cell, embryo, PMID 24457600; affinity chromatography technology, PMID 24457600
- Eed interacts with Rps3 (physical association). coimmunoprecipitation, stem cell, embryo, PMID 24457600; affinity chromatography technology, PMID 24457600
- Eed interacts with Rps3a (physical association). coimmunoprecipitation, stem cell, embryo, PMID 24457600; affinity chromatography technology, PMID 24457600
- Eed interacts with Rps6 (physical association). coimmunoprecipitation, stem cell, embryo, PMID 24457600; affinity chromatography technology, PMID 24457600
- Eed interacts with Rps6ka4 (physical association). coimmunoprecipitation, stem cell, embryo, PMID 24457600; affinity chromatography technology, PMID 24457600
- Eed interacts with Rps8 (physical association). coimmunoprecipitation, stem cell, embryo, PMID 24457600; affinity chromatography technology, PMID 24457600
- Eed interacts with Rps9 (physical association). coimmunoprecipitation, stem cell, embryo, PMID 24457600; affinity chromatography technology, PMID 24457600
- Eed interacts with Rras2 (physical association). coimmunoprecipitation, stem cell, embryo, PMID 24457600; affinity chromatography technology, PMID 24457600
- Eed interacts with Rrp1b (physical association). coimmunoprecipitation, stem cell, embryo, PMID 24457600; affinity chromatography technology, PMID 24457600
- Eed interacts with Rrp9 (physical association). coimmunoprecipitation, stem cell, embryo, PMID 24457600; affinity chromatography technology, PMID 24457600
- Eed interacts with Ruvbl1 (physical association). coimmunoprecipitation, stem cell, embryo, PMID 24457600; affinity chromatography technology, PMID 24457600
- Eed interacts with Samm50 (physical association). coimmunoprecipitation, stem cell, embryo, PMID 24457600; affinity chromatography technology, PMID 24457600
- Eed interacts with Sar1b (physical association). coimmunoprecipitation, stem cell, embryo, PMID 24457600; affinity chromatography technology, PMID 24457600
- Eed interacts with Scyl1 (physical association). coimmunoprecipitation, stem cell, embryo, PMID 24457600; affinity chromatography technology, PMID 24457600
- Eed interacts with Sec22b (physical association). coimmunoprecipitation, stem cell, embryo, PMID 24457600; affinity chromatography technology, PMID 24457600
- Eed interacts with Sec23a (physical association). coimmunoprecipitation, stem cell, embryo, PMID 24457600; affinity chromatography technology, PMID 24457600
- Eed interacts with Sec24a (physical association). coimmunoprecipitation, stem cell, embryo, PMID 24457600; affinity chromatography technology, PMID 24457600
- Eed interacts with Sec31a (physical association). coimmunoprecipitation, stem cell, embryo, PMID 24457600; affinity chromatography technology, PMID 24457600
- Eed interacts with Serpinh1 (physical association). coimmunoprecipitation, stem cell, embryo, PMID 24457600; affinity chromatography technology, PMID 24457600
- Eed interacts with Sf3b1 (physical association). coimmunoprecipitation, stem cell, embryo, PMID 24457600; affinity chromatography technology, PMID 24457600
- Eed interacts with Sf3b3 (physical association). coimmunoprecipitation, stem cell, embryo, PMID 24457600; affinity chromatography technology, PMID 24457600
- Eed interacts with Sfpq (physical association). coimmunoprecipitation, stem cell, embryo, PMID 24457600; affinity chromatography technology, PMID 24457600
- Eed interacts with Sipa1l1 (physical association). coimmunoprecipitation, stem cell, embryo, PMID 24457600; affinity chromatography technology, PMID 24457600
- Eed interacts with Sirt2 (physical association). coimmunoprecipitation, stem cell, embryo, PMID 24457600; affinity chromatography technology, PMID 24457600
- Eed interacts with Skp1a (physical association). coimmunoprecipitation, stem cell, embryo, PMID 24457600; affinity chromatography technology, PMID 24457600
- Eed interacts with Slc25a11 (physical association). coimmunoprecipitation, stem cell, embryo, PMID 24457600; affinity chromatography technology, PMID 24457600
- Eed interacts with Slc25a13 (physical association). coimmunoprecipitation, stem cell, embryo, PMID 24457600; affinity chromatography technology, PMID 24457600
- Eed interacts with Slc25a3 (physical association). coimmunoprecipitation, stem cell, embryo, PMID 24457600; affinity chromatography technology, PMID 24457600
- Eed interacts with Slc25a5 (physical association). coimmunoprecipitation, stem cell, embryo, PMID 24457600; affinity chromatography technology, PMID 24457600
- Eed interacts with Slc2a1 (physical association). coimmunoprecipitation, stem cell, embryo, PMID 24457600; affinity chromatography technology, PMID 24457600
- Eed interacts with Smarca4 (physical association). coimmunoprecipitation, stem cell, embryo, PMID 24457600; affinity chromatography technology, PMID 24457600
- Eed interacts with Smarca5 (physical association). coimmunoprecipitation, stem cell, embryo, PMID 24457600; affinity chromatography technology, PMID 24457600
- Eed interacts with Smc1a (physical association). coimmunoprecipitation, stem cell, embryo, PMID 24457600; affinity chromatography technology, PMID 24457600
- Eed interacts with Smc3 (physical association). coimmunoprecipitation, stem cell, embryo, PMID 24457600; affinity chromatography technology, PMID 24457600
- Eed interacts with Smchd1 (physical association). coimmunoprecipitation, stem cell, embryo, PMID 24457600; affinity chromatography technology, PMID 24457600
- Eed interacts with Smpd4 (physical association). coimmunoprecipitation, stem cell, embryo, PMID 24457600; affinity chromatography technology, PMID 24457600
- Eed interacts with Snd1 (physical association). coimmunoprecipitation, stem cell, embryo, PMID 24457600; affinity chromatography technology, PMID 24457600
- Eed interacts with Snrpe (physical association). coimmunoprecipitation, stem cell, embryo, PMID 24457600; affinity chromatography technology, PMID 24457600
- Eed interacts with Snx2 (physical association). coimmunoprecipitation, stem cell, embryo, PMID 24457600; affinity chromatography technology, PMID 24457600
- Eed interacts with Snx6 (physical association). coimmunoprecipitation, stem cell, embryo, PMID 24457600; affinity chromatography technology, PMID 24457600
- Eed interacts with Soat1 (physical association). coimmunoprecipitation, stem cell, embryo, PMID 24457600; affinity chromatography technology, PMID 24457600
- Eed interacts with Spna2 (physical association). coimmunoprecipitation, stem cell, embryo, PMID 24457600; affinity chromatography technology, PMID 24457600
- Eed interacts with Spnb2 (physical association). coimmunoprecipitation, stem cell, embryo, PMID 24457600; affinity chromatography technology, PMID 24457600
- Eed interacts with Ssb (physical association). coimmunoprecipitation, stem cell, embryo, PMID 24457600; affinity chromatography technology, PMID 24457600
- Eed interacts with Ssr3 (physical association). coimmunoprecipitation, stem cell, embryo, PMID 24457600; affinity chromatography technology, PMID 24457600
- Eed interacts with Ssr4 (physical association). coimmunoprecipitation, stem cell, embryo, PMID 24457600; affinity chromatography technology, PMID 24457600
- Eed interacts with Ssrp1 (physical association). coimmunoprecipitation, stem cell, embryo, PMID 24457600; affinity chromatography technology, PMID 24457600
- Eed interacts with Sun2 (physical association). coimmunoprecipitation, stem cell, embryo, PMID 24457600; affinity chromatography technology, PMID 24457600
- Eed interacts with Syncrip (physical association). coimmunoprecipitation, stem cell, embryo, PMID 24457600; affinity chromatography technology, PMID 24457600
- Eed interacts with Synj1 (physical association). coimmunoprecipitation, stem cell, embryo, PMID 24457600; affinity chromatography technology, PMID 24457600
- Eed interacts with Tbcd (physical association). coimmunoprecipitation, stem cell, embryo, PMID 24457600; affinity chromatography technology, PMID 24457600
- Eed interacts with Tbk1 (physical association). coimmunoprecipitation, stem cell, embryo, PMID 24457600; affinity chromatography technology, PMID 24457600
- Eed interacts with Tceb1 (physical association). coimmunoprecipitation, stem cell, embryo, PMID 24457600; affinity chromatography technology, PMID 24457600
- Eed interacts with Tcp1 (physical association). coimmunoprecipitation, stem cell, embryo, PMID 24457600; affinity chromatography technology, PMID 24457600
- Eed interacts with Tecr (physical association). coimmunoprecipitation, stem cell, embryo, PMID 24457600; affinity chromatography technology, PMID 24457600
- Eed interacts with Tex10 (physical association). coimmunoprecipitation, stem cell, embryo, PMID 24457600; affinity chromatography technology, PMID 24457600
- Eed interacts with Thoc2 (physical association). coimmunoprecipitation, stem cell, embryo, PMID 24457600; affinity chromatography technology, PMID 24457600
- Eed interacts with Timm17b (physical association). coimmunoprecipitation, stem cell, embryo, PMID 24457600; affinity chromatography technology, PMID 24457600
- Eed interacts with Timm23 (physical association). coimmunoprecipitation, stem cell, embryo, PMID 24457600; affinity chromatography technology, PMID 24457600
- Eed interacts with Tjp1 (physical association). coimmunoprecipitation, stem cell, embryo, PMID 24457600; affinity chromatography technology, PMID 24457600
- Eed interacts with Tjp2 (physical association). coimmunoprecipitation, stem cell, embryo, PMID 24457600; affinity chromatography technology, PMID 24457600
- Eed interacts with Tln1 (physical association). coimmunoprecipitation, stem cell, embryo, PMID 24457600; affinity chromatography technology, PMID 24457600
- Eed interacts with Tmem33 (physical association). coimmunoprecipitation, stem cell, embryo, PMID 24457600; affinity chromatography technology, PMID 24457600
- Eed interacts with Tnpo1 (physical association). coimmunoprecipitation, stem cell, embryo, PMID 24457600; affinity chromatography technology, PMID 24457600
- Eed interacts with Tnpo3 (physical association). coimmunoprecipitation, stem cell, embryo, PMID 24457600; affinity chromatography technology, PMID 24457600
- Eed interacts with Tom1 (physical association). coimmunoprecipitation, stem cell, embryo, PMID 24457600; affinity chromatography technology, PMID 24457600
- Eed interacts with Tomm20 (physical association). coimmunoprecipitation, stem cell, embryo, PMID 24457600; affinity chromatography technology, PMID 24457600
- Eed interacts with Tomm22 (physical association). coimmunoprecipitation, stem cell, embryo, PMID 24457600; affinity chromatography technology, PMID 24457600
- Eed interacts with Tra2b (physical association). coimmunoprecipitation, stem cell, embryo, PMID 24457600; affinity chromatography technology, PMID 24457600
- Eed interacts with Trim28 (physical association). coimmunoprecipitation, stem cell, embryo, PMID 24457600; affinity chromatography technology, PMID 24457600
- Eed interacts with Trim71 (physical association). coimmunoprecipitation, stem cell, embryo, PMID 24457600; affinity chromatography technology, PMID 24457600
- Eed interacts with Tubb5 (physical association). coimmunoprecipitation, stem cell, embryo, PMID 24457600; affinity chromatography technology, PMID 24457600
- Eed interacts with U2af1 (physical association). coimmunoprecipitation, stem cell, embryo, PMID 24457600; affinity chromatography technology, PMID 24457600
- Eed interacts with U2af2 (physical association). coimmunoprecipitation, stem cell, embryo, PMID 24457600; affinity chromatography technology, PMID 24457600
- Eed interacts with Uba1 (physical association). coimmunoprecipitation, stem cell, embryo, PMID 24457600; affinity chromatography technology, PMID 24457600
- Eed interacts with Ube2k (physical association). coimmunoprecipitation, stem cell, embryo, PMID 24457600; affinity chromatography technology, PMID 24457600
- Eed interacts with Ube2m (physical association). coimmunoprecipitation, stem cell, embryo, PMID 24457600; affinity chromatography technology, PMID 24457600
- Eed interacts with Ube2n (physical association). coimmunoprecipitation, stem cell, embryo, PMID 24457600; affinity chromatography technology, PMID 24457600
- Eed interacts with Ubr4 (physical association). coimmunoprecipitation, stem cell, embryo, PMID 24457600; affinity chromatography technology, PMID 24457600
- Eed interacts with Umps (physical association). coimmunoprecipitation, stem cell, embryo, PMID 24457600; affinity chromatography technology, PMID 24457600
- Eed interacts with Unc45a (physical association). coimmunoprecipitation, stem cell, embryo, PMID 24457600; affinity chromatography technology, PMID 24457600
- Eed interacts with Upf1 (physical association). coimmunoprecipitation, stem cell, embryo, PMID 24457600; affinity chromatography technology, PMID 24457600
- Eed interacts with Uqcrc2 (physical association). coimmunoprecipitation, stem cell, embryo, PMID 24457600; affinity chromatography technology, PMID 24457600
- Eed interacts with Usmg5 (physical association). coimmunoprecipitation, stem cell, embryo, PMID 24457600; affinity chromatography technology, PMID 24457600
- Eed interacts with Uso1 (physical association). coimmunoprecipitation, stem cell, embryo, PMID 24457600; affinity chromatography technology, PMID 24457600
- Eed interacts with Usp14 (physical association). coimmunoprecipitation, stem cell, embryo, PMID 24457600; affinity chromatography technology, PMID 24457600
- Eed interacts with Usp5 (physical association). coimmunoprecipitation, stem cell, embryo, PMID 24457600; affinity chromatography technology, PMID 24457600
- Eed interacts with Usp9x (physical association). coimmunoprecipitation, stem cell, embryo, PMID 24457600; affinity chromatography technology, PMID 24457600
- Eed interacts with Utp20 (physical association). coimmunoprecipitation, stem cell, embryo, PMID 24457600; affinity chromatography technology, PMID 24457600
- Eed interacts with Vars (physical association). coimmunoprecipitation, stem cell, embryo, PMID 24457600; affinity chromatography technology, PMID 24457600
- Eed interacts with Vill (physical association). coimmunoprecipitation, stem cell, embryo, PMID 24457600; affinity chromatography technology, PMID 24457600
- Eed interacts with Vim (physical association). coimmunoprecipitation, stem cell, embryo, PMID 24457600; affinity chromatography technology, PMID 24457600
- Eed interacts with Vps25 (physical association). coimmunoprecipitation, stem cell, embryo, PMID 24457600; affinity chromatography technology, PMID 24457600
- Eed interacts with Vps39 (physical association). coimmunoprecipitation, stem cell, embryo, PMID 24457600; affinity chromatography technology, PMID 24457600
- Eed interacts with Wdr46 (physical association). coimmunoprecipitation, stem cell, embryo, PMID 24457600; affinity chromatography technology, PMID 24457600
- Eed interacts with Xpnpep1 (physical association). coimmunoprecipitation, stem cell, embryo, PMID 24457600; affinity chromatography technology, PMID 24457600
- Eed interacts with Xpo1 (physical association). coimmunoprecipitation, stem cell, embryo, PMID 24457600; affinity chromatography technology, PMID 24457600
- Eed interacts with Xpo4 (physical association). coimmunoprecipitation, stem cell, embryo, PMID 24457600; affinity chromatography technology, PMID 24457600
- Eed interacts with Xpot (physical association). coimmunoprecipitation, stem cell, embryo, PMID 24457600; affinity chromatography technology, PMID 24457600
- Eed interacts with Ybx1 (physical association). coimmunoprecipitation, stem cell, embryo, PMID 24457600; affinity chromatography technology, PMID 24457600